TLR4 Signaling Pathway Modulators as Potential Therapeutics in Inflammation and Sepsis
TLR4 Signaling Pathway Modulators as Potential Therapeutics in Inflammation and Sepsis. Nikolay N. Kuzmich, et al. Vaccines (Basel). 2017 Dec;5(4):34. PMC5748601, F1

The lipopolysaccharide (LPS)/toll-Like Receptor 4 (TLR4) signaling pathway: the extracellular part (mediated by LPS-binding protein (LBP), cluster of differentiation 14 (CD14) and MD-2) and the intracellular part (myeloid differentiation primary response gene (MyD88) and TIR-domain-containing adapter-inducing interferon-β (TRIF) branches).

Text mining of the figure suggests these Homo sapiens genes: LBP, TLR4, TIRAP, MYD88, IRAK4, IRAK2, IRAK1, TRAF6, TRAF3, IRF3
Text mining of the figure suggests these Mus musculus genes: Lbp, Tlr4, Tirap, Myd88, Irak4, Irak2, Irak1, Traf6, Traf3, Irf3, Tbk1
